4-amino-4-deoxyprephenate:NAD+ oxidoreductase (decarboxylating)
KEGG reaction R12523

Equation
4-Amino-4-deoxyprephenate + NAD+ <=> 3-(4-Aminophenyl)pyruvate + NADH + CO2 + H+

Compounds
* NAD+ (C00003, C21H28N7O14P2)
* NADH (C00004, C21H29N7O14P2)
* CO2 (C00011, CO2)
* H+ (C00080, H)
* 3-(4-Aminophenyl)pyruvate (C21272, C9H9NO3)
* 4-Amino-4-deoxyprephenate (C22210, C10H11NO5)

Substrate-product pairs
* 3-(4-Aminophenyl)pyruvate / 4-Amino-4-deoxyprephenate (RC03552)

Enzymes
* 4-amino-4-deoxyprephenate dehydrogenase (EC 1.3.1.121)
